AM 251
Gallus gallus, Comparative Toxicogenomics Database, MeSH C103505

Effects on cell and tissue processes:
- [AM 251 co-treated with iodopravadoline] inhibits the reaction [(3R)-((2,3-dihydro-5-methyl-3-((4-morpholinyl)methyl)pyrrolo-(1,2,3-de)-1,4-benzoxazin-6-yl)(1-naphthalenyl))methanone results in decreased cellular metabolic process], in Embryo, Nonmammalian, Retina, Cells, Cultured (PMID 30838518)
- AM 251 inhibits the reaction [(3R)-((2,3-dihydro-5-methyl-3-((4-morpholinyl)methyl)pyrrolo-(1,2,3-de)-1,4-benzoxazin-6-yl)(1-naphthalenyl))methanone results in decreased cellular metabolic process], in Embryo, Nonmammalian, Retina, Cells, Cultured (PMID 30838518)
- AM 251 inhibits the reaction [HU 211 affects embryo development], in Embryo, Nonmammalian (PMID 31530885)
